S-adenosyl-L-methionine biosynthesis in Neurospora crassa (strain ATCC 24698 / 74-OR23-1A / CBS 708.71 / DSM 1257 / FGSC 987)

Class: Amino-acid biosynthesis

Sub-pathway: S-adenosyl-L-methionine from L-methionine
Step 1 of 1: S-adenosylmethionine synthase, gene eth-1, UniProt P48466, EC 2.5.1.6
  L-methionine + ATP + H2O = S-adenosyl-L-methionine + phosphate + diphosphate [RHEA:21080] PMID:8849888
  Cofactors: Mg(2+), K(+)
  Evidence for the pathway: experimental (PMID:8849888)
